Caption: L-Pro biosynthesis pathways. In E. coli (reactions on yellow background) L-Pro is synthesized from L-glutamate. The consecutive reactions of γ-glutamyl kinase (ProB in E. coli) and γ-glutamate phosphate reductase (ProA) generate glutamate γ-semialdehyde (GSA). This compound cyclizes spontaneously to P5C, which is then reduced to L-Pro by P5C reductase (ProC). In different bacteria, such as. B. subtilis, L-Pro can be synthesized from L-arginine (gray background), which is converted into L-ornithine by arginase (RocF in B. subtilis). Ornithine can then yield P5C, through a reversible reaction catalyzed by ornithine-δ-aminotransferase (RocD). Completion of this pathway again requires the P5C reductase reaction (B. subtilis possesses at least two functional ProC homologs [5]). In a subset of bacteria, such as Agrobacterium tumefaciens (green background), L-Pro can be directly produced from L-ornithine through the activity of ornithine cyclodeaminase
Paper: The Substrate Versatility of Δ1-Pyrroline-5-carboxylate Reductase (ProC) from Escherichia coli. Eugenia Polverini, et al. Molecules. 2026 Feb;31(3). PMC12899673, F1
Pathway figure: L-Pro biosynthesis pathways
